Supramolecular Channels in Gap Junctions (SC-GJ) Family (TC 1.D.256)

Transporter Classification Database family. Class 1: Channels/Pores; subclass 1.D: Non-Ribosomally Synthesized Channels.

Supramolecular Channels in Gap Junctions (SC-GJ) Family Tubular structures exist broadly in biological systems and exhibit important functions including mediating cellular communication. The construction of artificial analogues in living cells could provide a new strategy for chemotherapy. Xiao et al. 2024 constructed a kind of supramolecular channel within intercellular gaps by mimicking the assembly process and structure of natural gap junctional channels, which consist of hydrophobic tubular modules located in the adjacent cell membranes and hydrophilic modules within the extracellular space. The assembly of these channels was driven by electrostatic interactions. The channels could inhibit tumor cell invasion by preventing cell migration.